galF
Escherichia coli K-12 MG1655, RegulonDB 14.5

Location: 2113434-2114327, reverse strand
Promoter sequences: the transcription start is the capital letter

Genes in order:
1. galF (b2042): UTP:glucose-1-phosphate uridylyltransferase, low activity

Transcription units:
- galF, from promoter galFp, start -24 from galF, sequence agtaatcaattcagggtaattgatgctggcgaaaaaaatcgaacaagctataattcagcaAccattttacaggtggatgaa. Weak evidence.
